# C2y-C5a:N2x+*-*+O5a:C1x+C6a-C1b+C6a; N2x-N1a:C2y-*:C1x-C1b
KEGG reaction class RC00890 (atom-type changes at the reaction centre, the different atoms and the matched atoms)

## Substrate-product pairs
  5-Amino-2-oxopentanoic acid / 1-Pyrroline-2-carboxylate
  6-Amino-2-oxohexanoate / Delta1-Piperideine-2-carboxylate
  1-Pyrroline-4-hydroxy-2-carboxylate / 2-Oxo-4-hydroxy-5-aminovalerate

## Reactions
  5-Amino-2-oxopentanoic acid <=> 1-Pyrroline-2-carboxylate + H2O (R03249)
  6-Amino-2-oxohexanoate <=> Delta1-Piperideine-2-carboxylate + H2O (R04175)
  1-Pyrroline-4-hydroxy-2-carboxylate + H2O <=> 2-Oxo-4-hydroxy-5-aminovalerate (R04446)

## Pathways
  Lysine degradation (rn00310)
  Arginine and proline metabolism (rn00330)
  D-Amino acid metabolism (rn00470)
  Tropane, piperidine and pyridine alkaloid biosynthesis (rn00960)
  Metabolic pathways (rn01100)
  Microbial metabolism in diverse environments (rn01120)
